References for The Blood-Brain Barrier (BBB) Family (TC 1.A.146)

Alves, P.A., L.C. Camargo, G.M. Souza, M.R. Mortari, and M. Homem-de-Mello. (2025). Computational Modeling of Pharmaceuticals with an Emphasis on Crossing the Blood-Brain Barrier. Pharmaceuticals (Basel) 18:.
Huang, N., Y. Huang, Z. Deng, S. Qi, W. Zhang, Y. Liu, and G. Tan. (2025). Blood‑brain barrier dysfunction in epilepsy: Mechanisms, therapeutic strategies and future orientation (Review). Int J Mol Med 56:.
Li, Z., Q. Dang, P. Wang, F. Zhao, J. Huang, C. Wang, X. Liu, and W. Min. (2023). Food-Derived Peptides: Beneficial CNS Effects and Cross-BBB Transmission Strategies. J Agric Food Chem 71: 20453-20478.
Tremblay, T.L., W. Alata, J. Slinn, E. Baumann, C.E. Delaney, M. Moreno, A.S. Haqqani, D.B. Stanimirovic, and J.J. Hill. (2024). The proteome of the blood-brain barrier in rat and mouse: highly specific identification of proteins on the luminal surface of brain microvessels by in vivo glycocapture. Fluids Barriers CNS 21: 23.
Waithe, O.Y., C.A. Shaji, E.W. Childs, and B. Tharakan. (2024). Determination of Blood-Brain Barrier Hyperpermeability Using Intravital Microscopy. Methods Mol Biol 2711: 117-127.